N-(3-phenoxycinnamyl)acetohydroxamic acid
Homo sapiens, Comparative Toxicogenomics Database, MeSH C056614

N-(3-phenoxycinnamyl)acetohydroxamic acid results in decreased activity of protein:
- ALK (PMID 19503098)
- ALOX5 (PMID 21323313)

N-(3-phenoxycinnamyl)acetohydroxamic acid results in increased cleavage of protein:
- CASP3 (PMID 19503098)
